MNXR190376: 3-oxosteroid 1-dehydrogenase

Reaction: AH2 (MNXM1105763) + androsta-1,4-diene-3,17-dione (MNXM3538) = A (MNXM35) + androst-4-ene-3,17-dione (MNXM730402)
Not balanced or not checked.
Compounds:
- AH2 (MNXM1105763; chebi:17499), H4*, charge 0, SMILES [H][*]([H])([H])[H]
- androsta-1,4-diene-3,17-dione (MNXM3538; chebi:40799), C19H24O2, charge 0, SMILES C[C@]12C=CC(=O)C=C1CC[C@@H]1[C@@H]2CC[C@]2(C)C(=O)CC[C@@H]12
- A (MNXM35; chebi:13193), H4*, charge 0, SMILES [H][*]([H])([H])[H]
- androst-4-ene-3,17-dione (MNXM730402; chebi:16422), C19H26O2, charge 0, SMILES C[C@]12CCC(=O)C=C1CC[C@@H]1[C@@H]2CC[C@]2(C)C(=O)CC[C@@H]12
EC numbers: 1.3.99.4 (3-oxosteroid 1-dehydrogenase)

The same reaction in each source database:
- Rhea 51056: androst-4-ene-3,17-dione + A = androsta-1,4-diene-3,17-dione + AH2
